myosin VIIb
KEGG ortholog K21868
Symbol: MYO7B

Pathways:
- Motor proteins (map04814)

Functional classification:
- KEGG Orthology (KO) > Brite Hierarchies > Protein families: genetic information processing > Membrane trafficking
- KEGG Orthology (KO) > Brite Hierarchies > Protein families: signaling and cellular processes > Cytoskeleton proteins
- Membrane trafficking > Others > Actin-binding proteins > Myosins
- Cytoskeleton proteins > Eukaryotic cytoskeleton proteins > Actin filaments / Microfilaments > Actin-binding proteins > Myosins

Genes in model organisms:
- Homo sapiens (human): MYO7B
- Mus musculus (house mouse): Myo7b
- Rattus norvegicus (rat): Myo7b
- Danio rerio (zebrafish): myo7ba, myo7bb

Cross-references:
- GO: 0000146

References:
- Bement WM et al. Identification and overlapping expression of multiple unconventional myosin genes in vertebrate cell types. Proc Natl Acad Sci U S A 91:6549-53 (1994) PMID:8022818
